Organism: Mannheimia succiniciproducens (strain KCTC 0769BP / MBEL55E)

Sub-pathway: precorrin-2 from uroporphyrinogen III
Step 1 of 1: Siroheme synthase, gene cysG (MS1254), UniProt Q65T49, EC 2.1.1.107, 1.3.1.76, 4.99.1.4
  uroporphyrinogen III + 2 S-adenosyl-L-methionine = precorrin-2 + 2 S-adenosyl-L-homocysteine + H(+) [RHEA:32459]
  precorrin-2 + NAD(+) = sirohydrochlorin + NADH + 2 H(+) [RHEA:15613]
  siroheme + 2 H(+) = sirohydrochlorin + Fe(2+) [RHEA:24360]
  Evidence for the pathway: by sequence model

Sub-pathway: sirohydrochlorin from precorrin-2
Step 1 of 1: Siroheme synthase, gene cysG (MS1254), UniProt Q65T49, EC 2.1.1.107, 1.3.1.76, 4.99.1.4
  uroporphyrinogen III + 2 S-adenosyl-L-methionine = precorrin-2 + 2 S-adenosyl-L-homocysteine + H(+) [RHEA:32459]
  precorrin-2 + NAD(+) = sirohydrochlorin + NADH + 2 H(+) [RHEA:15613]
  siroheme + 2 H(+) = sirohydrochlorin + Fe(2+) [RHEA:24360]
  Function: Multifunctional enzyme that catalyzes the SAM-dependent methylations of uroporphyrinogen III at position C-2 and C-7 to form precorrin-2 via precorrin-1. Then it catalyzes the NAD-dependent ring dehydrogenation of precorrin-2 to yield sirohydrochlorin. Finally, it catalyzes the ferrochelation of sirohydrochlorin to yield siroheme.
  Evidence for the pathway: by sequence model

Sub-pathway: siroheme from sirohydrochlorin
Step 1 of 1: Siroheme synthase, gene cysG (MS1254), UniProt Q65T49, EC 2.1.1.107, 1.3.1.76, 4.99.1.4
  uroporphyrinogen III + 2 S-adenosyl-L-methionine = precorrin-2 + 2 S-adenosyl-L-homocysteine + H(+) [RHEA:32459]
  precorrin-2 + NAD(+) = sirohydrochlorin + NADH + 2 H(+) [RHEA:15613]
  siroheme + 2 H(+) = sirohydrochlorin + Fe(2+) [RHEA:24360]
  Function: Multifunctional enzyme that catalyzes the SAM-dependent methylations of uroporphyrinogen III at position C-2 and C-7 to form precorrin-2 via precorrin-1. Then it catalyzes the NAD-dependent ring dehydrogenation of precorrin-2 to yield sirohydrochlorin. Finally, it catalyzes the ferrochelation of sirohydrochlorin to yield siroheme.
  Evidence for the pathway: by sequence model

Pathway: siroheme biosynthesis (porphyrin-containing compound metabolism) in Mannheimia succiniciproducens (strain KCTC 0769BP / MBEL55E).
